Organism: Streptomyces avermitilis (strain ATCC 31267 / DSM 46492 / JCM 5070 / NBRC 14893 / NCIMB 12804 / NRRL 8165 / MA-4680)

Sub-pathway: L-isoleucine from 2-oxobutanoate
Step 2 of 4: Ketol-acid reductoisomerase (NADP(+)), gene ilvC (SAV_2731), UniProt Q59818, EC 1.1.1.86
  (2R)-2,3-dihydroxy-3-methylbutanoate + NADP(+) = (2S)-2-acetolactate + NADPH + H(+) [RHEA:22068]
  (2R,3R)-2,3-dihydroxy-3-methylpentanoate + NADP(+) = (S)-2-ethyl-2-hydroxy-3-oxobutanoate + NADPH + H(+) [RHEA:13493]
  Cofactors: Mg(2+)
  Evidence for the pathway: by sequence model
Step 3 of 4: Dihydroxy-acid dehydratase, gene ilvD (SAV_4716), UniProt Q82E99, EC 4.2.1.9
  (2R)-2,3-dihydroxy-3-methylbutanoate => 3-methyl-2-oxobutanoate + H2O [RHEA:24809]
  (2R,3R)-2,3-dihydroxy-3-methylpentanoate => (S)-3-methyl-2-oxopentanoate + H2O [RHEA:27694]
  Cofactors: [2Fe-2S] cluster, Mg(2+)
  Evidence for the pathway: by sequence model

Pathway: L-isoleucine biosynthesis (amino-acid biosynthesis) in Streptomyces avermitilis (strain ATCC 31267 / DSM 46492 / JCM 5070 / NBRC 14893 / NCIMB 12804 / NRRL 8165 / MA-4680).
